Relations between molecules in a Homo sapiens pathway from PathBank.
These relations were computed from reaction records, so a cited paper may support only one of the underlying steps.

ACAT1 catalyses a step that precedes the step catalysed by ACAT2 [PMID 5725512, 15733928, 17371050]; HMGCS2 [PMID 676035, 3709573, 5725512, 7893153, 11479731, 17371050].
ACAT2 catalyses a step that precedes the step catalysed by ACAT1 [PMID 5725512, 15733928, 17371050]; HMGCS2 [PMID 1358203, 7893153, 15733928].
CYP51A1 catalyses a step that precedes the step catalysed by TM7SF2 [PMID 2007571, 3771545, 8619637, 11969204, 12618959, 16784888 and 1 more].
DHCR24 catalyses a step that precedes the step catalysed by CYP51A1, MSMO1; EBP [PMID 10391218, 10391219, 11519011, 14404284, 17984220, 19520779 and 2 more]; SC5D [PMID 3037232, 10344195, 10786622, 11519011, 12189593, 17984220 and 2 more].
EBP catalyses a step that precedes the step catalysed by DHCR24 [PMID 3037232, 9894009, 10391219, 11519011, 12133002, 17984220 and 2 more]; SC5D [PMID 2422166, 3997841, 9291139, 9894009, 10344195, 10391218 and 8 more].
FDFT1 catalyses a step that precedes the step catalysed by SQLE [PMID 7864626, 10666321, 10896663].
FDPS catalyses a step that precedes the step catalysed by GGPS1 [PMID 7295734, 9741684, 10026212, 16684881, 16698791, 33246356].
GGPS1 catalyses a step that precedes the step catalysed by FDPS [PMID 7295734, 9741684, 10026212, 16684881, 16698791, 33246356].
HMGCS2 catalyses a step that precedes the step catalysed by ACAT1 [PMID 676035, 3709573, 5725512, 7893153, 11479731, 17371050]; ACAT2 [PMID 1358203, 7893153, 15733928].
LSS catalyses a step that precedes the step catalysed by CYP51A1 [PMID 2007571, 3771545, 5918048, 8593458, 8619637, 11969204 and 2 more]; DHCR24 [PMID 1577721, 3356951, 3746668, 5918048, 8593458, 14404284 and 3 more].
MSMO1 catalyses a step that precedes the step catalysed by NSDHL [PMID 240818, 4401584, 7228857, 8663358, 10710235, 12829805 and 1 more].
MVD catalyses a step that precedes the step catalysed by FDPS [PMID 7295734, 8188698, 8626466, 9741684, 10026212, 16684881 and 2 more]; GGPS1 [PMID 6833883, 8626466, 9741684, 10026212, 16684881, 16698791 and 6 more].
NSDHL catalyses a step that precedes the step catalysed by HSD17B7 [PMID 4401584, 10710235, 11969204, 12829805, 14506130].
SC5D catalyses a step that precedes the step catalysed by DHCR24, EBP.
SQLE catalyses a step that precedes the step catalysed by LSS [PMID 5918048, 8593458, 10666321, 14766201].
TM7SF2 catalyses a step that precedes the step catalysed by DHCR24; MSMO1 [PMID 16784888].
4a-Carboxy-4b-methyl-5a-cholesta-8,24-dien-3b-ol is consumed under control of NSDHL.
Coenzyme A is consumed under control of ACAT1, ACAT2.
Each of acetoacetyl-CoA, acetyl-CoA is consumed under control of ACAT1, ACAT2, HMGCS2.
water is consumed under control of HMGCS2.
squalene is consumed under control of SQLE [PMID 10666321].
(S)-2,3-epoxysqualene is consumed under control of LSS [PMID 5918048, 8593458, 14766201, 17925399, 17925400, 18830876 and 1 more].
(3S)-3-hydroxy-3-methylglutaryl-CoA is consumed under control of HMGCR [PMID 2991281, 6833883, 17015489, 18216769].
hexadecanoic acid is consumed under control of LIPA, SOAT1.
(R)-5-diphosphomevalonic acid is consumed under control of MVD [PMID 6833883, 8188698, 8626466, 17015489, 18216769].
prenyl diphosphate is consumed under control of FDPS, GGPS1 [PMID 9741684, 10026212, 16684881, 33246356]; IDI1.
cholesterol is consumed under control of DHCR24, LIPA; SOAT1 [PMID 8049197, 8407899, 9020103, 9756920, 9857049, 10438503 and 4 more].
5alpha-cholesta-7,24-dien-3beta-ol is consumed under control of DHCR24 [PMID 3037232, 11519011, 17984220, 19520779, 19520780].
lanosterol is consumed under control of CYP51A1 [PMID 2007571, 3771545, 8619637, 11969204, 18694951, 20149798]; DHCR24 [PMID 1577721, 3356951, 3746668, 14404284, 23050906, 24095826].
isopentenyl diphosphate is consumed under control of FDPS, GGPS1, IDI1.
5alpha-cholest-7-en-3beta-ol is consumed under control of DHCR24; EBP [PMID 11111101]; SC5D [PMID 10344195, 10786622, 12189593, 12812989, 14404284, 26114596].
geranyl diphosphate is consumed under control of FDPS, GGPS1 [PMID 9741684, 10026212, 16684881].
2-trans,6-trans-farnesyl diphosphate is consumed under control of FDFT1.
(R)-5-phosphomevalonic acid is consumed under control of PMVK.
desmosterol is consumed under control of DHCR24 [PMID 6833883, 11519011, 17015489, 17984220, 18216769, 19520779 and 2 more].
cholesta-5,7-dien-3beta-ol is consumed under control of DHCR24, EBP, SC5D.
4,4-dimethyl-5alpha-cholesta-8,14,24-trien-3beta-ol is consumed under control of TM7SF2 [PMID 12618959, 16784888].
zymosterol is consumed under control of DHCR24 [PMID 11519011, 14404284, 17984220, 19520779, 19520780, 26114596]; EBP [PMID 2422166, 9894009, 10391218, 10391219, 12133002].
14-demethyllanosterol is consumed under control of DHCR24, MSMO1.
mevalonic acid is consumed under control of MVK [PMID 9392419].
Each of 7-dehydrodesmosterol, 24,25-dihydrolanosterol is consumed under control of DHCR24.
3-Keto-4-methylzymosterol is consumed under control of HSD17B7.
4a-Carboxy-4b-methyl-5a-cholesta-8,24-dien-3b-ol is used to produce 3-Keto-4-methylzymosterol.
Coenzyme A is used to produce acetyl-CoA.
acetoacetyl-CoA is used to produce (3S)-3-hydroxy-3-methylglutaryl-CoA, Coenzyme A, acetyl-CoA.
acetyl-CoA is used to produce (3S)-3-hydroxy-3-methylglutaryl-CoA, Coenzyme A, acetoacetyl-CoA.
water is used to produce (3S)-3-hydroxy-3-methylglutaryl-CoA, Coenzyme A.
squalene is used to produce (S)-2,3-epoxysqualene [PMID 1964954, 10666321].
(S)-2,3-epoxysqualene is used to produce lanosterol [PMID 5918048, 8593458, 14766201, 17925399, 17925400, 18830876 and 1 more].
(3S)-3-hydroxy-3-methylglutaryl-CoA is used to produce Coenzyme A, mevalonic acid.
hexadecanoic acid is used to produce cholesteryl ester, water.
(R)-5-diphosphomevalonic acid is used to produce isopentenyl diphosphate.
prenyl diphosphate is used to produce isopentenyl diphosphate; geranyl diphosphate [PMID 9741684, 10026212, 16684881, 33246356].
cholesterol is used to produce water; cholesteryl ester [PMID 4335615, 4340992, 8049197, 8407899, 9756920, 9829992 and 7 more]; desmosterol [PMID 11111101].
5alpha-cholesta-7,24-dien-3beta-ol is used to produce 5alpha-cholest-7-en-3beta-ol [PMID 7946524, 17984220, 19520779, 19520780]; 7-dehydrodesmosterol [PMID 3997841, 10344195, 12189593, 12812989].
lanosterol is used to produce 4,4-dimethyl-5alpha-cholesta-8,14,24-trien-3beta-ol [PMID 2007571, 3771545, 7946524, 8619637, 10405341, 11111101 and 2 more]; 24,25-dihydrolanosterol [PMID 14404284, 23050906, 24095826]; formic acid.
isopentenyl diphosphate is used to produce 2-trans,6-trans-farnesyl diphosphate, geranyl diphosphate, prenyl diphosphate.
5alpha-cholest-7-en-3beta-ol is used to produce 5alpha-cholesta-7,24-dien-3beta-ol [PMID 7946524]; 5alpha-cholest-8-en-3beta-ol [PMID 4475632, 5810070, 11111101, 12133002]; cholesta-5,7-dien-3beta-ol [PMID 10344195, 12189593, 12812989, 14404284, 26114596].
geranyl diphosphate is used to produce 2-trans,6-trans-farnesyl diphosphate.
2-trans,6-trans-farnesyl diphosphate is used to produce squalene.
(R)-5-phosphomevalonic acid is used to produce (R)-5-diphosphomevalonic acid.
desmosterol is used to produce cholesterol [PMID 6833883, 11111101, 11519011, 17015489, 17984220, 18216769 and 2 more].
cholesta-5,7-dien-3beta-ol is used to produce 5alpha-cholest-7-en-3beta-ol, 7-dehydrodesmosterol, 8-Dehydrocholesterol, calciol; cholesterol [PMID 9465114, 14404284, 15670717, 26114596].
4,4-dimethyl-5alpha-cholesta-8,14,24-trien-3beta-ol is used to produce 14-demethyllanosterol [PMID 7946524, 9878250, 11969204, 12618959, 16784888].
zymosterol is used to produce 5alpha-cholesta-7,24-dien-3beta-ol [PMID 2422166, 10391218, 10391219]; 5alpha-cholest-8-en-3beta-ol [PMID 9291139, 9638657, 11519011, 12162789, 14404284, 17984220 and 3 more].
14-demethyllanosterol is used to produce 4a-Carboxy-4b-methyl-5a-cholesta-8,24-dien-3b-ol [PMID 6299366, 7430141, 14653780]; 4,4-Dimethyl-5a-cholesta-8-en-3b-ol.
4alpha-methylzymosterol is used to produce zymosterol [PMID 11108725].
mevalonic acid is used to produce (R)-5-phosphomevalonic acid.
7-dehydrodesmosterol is used to produce desmosterol [PMID 9465114, 10329655, 11111101]; cholesta-5,7-dien-3beta-ol.
24,25-dihydrolanosterol is used to produce lanosterol.
3-Keto-4-methylzymosterol is used to produce 4alpha-methylzymosterol.
Each of ACAT1, ACAT2 controls production of Coenzyme A, acetoacetyl-CoA, acetyl-CoA.
CYP51A1 controls production of 4,4-dimethyl-5alpha-cholesta-8,14,24-trien-3beta-ol [PMID 2007571, 3771545, 8619637, 11969204, 20149798]; formic acid.
DHCR24 controls production of 4,4-Dimethyl-5a-cholesta-8-en-3b-ol, 5alpha-cholesta-7,24-dien-3beta-ol, 7-dehydrodesmosterol, cholesta-5,7-dien-3beta-ol, desmosterol, lanosterol; cholesterol [PMID 6833883, 11519011, 17015489, 17984220, 18216769, 19520779 and 2 more]; 5alpha-cholest-8-en-3beta-ol [PMID 11519011, 14404284, 17984220, 19520779, 19520780, 26114596]; 5alpha-cholest-7-en-3beta-ol [PMID 3037232, 11519011, 17984220, 19520779, 19520780]; 24,25-dihydrolanosterol [PMID 1577721, 3356951, 3746668, 14404284, 23050906, 24095826].
EBP controls production of cholesterol; 5alpha-cholesta-7,24-dien-3beta-ol [PMID 2422166, 9894009, 10391218, 10391219, 12133002]; 5alpha-cholest-8-en-3beta-ol [PMID 11111101].
FDFT1 controls production of squalene [PMID 1318747, 7864626, 10896663].
Each of FDPS, GGPS1 controls production of geranyl diphosphate [PMID 9741684, 10026212, 16684881, 33246356]; 2-trans,6-trans-farnesyl diphosphate.
HMGCR controls production of Coenzyme A, mevalonic acid.
HMGCS2 controls production of Coenzyme A; (3S)-3-hydroxy-3-methylglutaryl-CoA [PMID 1358203, 7893153, 11479731].
HSD17B7 controls production of 4alpha-methylzymosterol [PMID 12829805].
IDI1 controls production of prenyl diphosphate [PMID 8806705]; isopentenyl diphosphate.
LIPA controls production of cholesteryl ester, water.
LSS controls production of lanosterol [PMID 5918048, 8593458, 14766201, 17925399, 17925400, 18830876 and 1 more].
MSMO1 controls production of 4a-Carboxy-4b-methyl-5a-cholesta-8,24-dien-3b-ol.
MVD controls production of isopentenyl diphosphate.
MVK controls production of (R)-5-phosphomevalonic acid.
NSDHL controls production of 3-Keto-4-methylzymosterol.
PMVK controls production of (R)-5-diphosphomevalonic acid [PMID 6833883, 11111079, 14729858, 16519518, 17015489, 18216769].
SC5D controls production of 5alpha-cholest-7-en-3beta-ol; cholesta-5,7-dien-3beta-ol [PMID 10344195, 10786622, 12189593, 12812989, 14404284, 26114596].
SOAT1 controls production of water; cholesteryl ester [PMID 8049197, 8407899, 9756920, 10438503, 11584272, 15850387 and 2 more].
SQLE controls production of (S)-2,3-epoxysqualene [PMID 10666321].
TM7SF2 controls production of 14-demethyllanosterol [PMID 12618959, 16784888].
Coenzyme A reacts with acetoacetyl-CoA.
acetoacetyl-CoA reacts with acetyl-CoA, water.
acetyl-CoA reacts with water.
hexadecanoic acid reacts with cholesterol.
prenyl diphosphate reacts with isopentenyl diphosphate.
isopentenyl diphosphate reacts with geranyl diphosphate.

Genes (23): ACAT1, ACAT2, CYP51A1, DHCR24, EBP, FDFT1, FDPS, GGPS1, HMGCR, HMGCS2, HSD17B7, IDI1, LIPA, LSS, MSMO1, MVD, MVK, NSDHL, PMVK, SC5D, SOAT1, SQLE, TM7SF2
Small molecules (35): (3S)-3-hydroxy-3-methylglutaryl-CoA; (R)-5-diphosphomevalonic acid; (R)-5-phosphomevalonic acid; (S)-2,3-epoxysqualene; 14-demethyllanosterol; 2-trans,6-trans-farnesyl diphosphate; 24,25-dihydrolanosterol; 3-Keto-4-methylzymosterol; 4,4-Dimethyl-5a-cholesta-8-en-3b-ol; 4,4-dimethyl-5alpha-cholesta-8,14,24-trien-3beta-ol; 4a-Carboxy-4b-methyl-5a-cholesta-8,24-dien-3b-ol; 4alpha-methylzymosterol; 5alpha-cholest-7-en-3beta-ol; 5alpha-cholest-8-en-3beta-ol; 5alpha-cholesta-7,24-dien-3beta-ol; 7-dehydrodesmosterol; 8-Dehydrocholesterol; Coenzyme A; acetoacetyl-CoA; acetyl-CoA; calciol; cholesta-5,7-dien-3beta-ol; cholesterol; cholesteryl ester; desmosterol; formic acid; geranyl diphosphate; hexadecanoic acid; isopentenyl diphosphate; lanosterol; mevalonic acid; prenyl diphosphate; squalene; water; zymosterol

Pathway: Zoledronate Action Pathway